Aerobic C4-dicarboxylate transport protein (dctA, PA1183)

Organism: Pseudomonas aeruginosa PAO1
Location: Cell inner membrane; Multi-pass membrane protein
General function: Involved in symporter activity
Specific function: Responsible for the aerobic transport of the dicarboxylates fumarate, L- and D-malate and to a lesser extent succinate, from the periplasm across the inner membrane

Reactions
C4-dicarboxylate [periplasm] => C4-dicarboxylate [cytosol]
C4-dicarboxylate[periplasm] => C4-dicarboxylate[cytosol]

Metabolites
(R)-Malate; Fumaric acid; Hydrogen ion; L-Aspartic acid; L-Malic acid; Orotic acid; Succinic acid

Gene Ontology
Component: cell part; membrane
Function: carboxylic acid transmembrane transporter activity; dicarboxylic acid transmembrane transporter activity; organic acid transmembrane transporter activity; sodium:dicarboxylate symporter activity; substrate-specific transmembrane transporter activity; transmembrane transporter activity; transporter activity
Process: carboxylic acid transport; dicarboxylic acid transport; establishment of localization; organic acid transport; transport